Pathway figure: Honokiol and ionizing radiation (IR) affect Notch signaling
Paper: Inferring the Effects of Honokiol on the Notch Signaling Pathway in SW480 Colon Cancer Cells. Michelle L Wynn, et al. Cancer Inform. 2014;13(Suppl 5):1-12. PMC4218690, F1
Possible Homo sapiens genes, matched automatically to the figure's text: CDK1, MYC, BAX, MDM2

Caption: Honokiol and ionizing radiation (IR) affect Notch signaling. (A) Upon binding to a ligand, the transmembrane Notch receptor is cleaved by γ-secretase, allowing the intracellular domain to translocate to the nucleus, where it can activate a variety of transcription programs, including that of its own ligand. Notch signaling can, therefore, play a role in synchronizing signaling across cells in a population. (B) Western blot readouts of proteins affected by honokiol and/or IR from Ponnurangam et al. are represented as discrete digital values of activate and inactive states. (C) The initial proposed interaction network describing the effect honokiol and IR on cellular signaling with cross talk to the Notch pathway. Black edges with arrows indicate activating regulations and red edges with blunt ends indicate inhibiting regulations.
